Reaction: Na(+) (MNXM27) [side 1] + L-tyrosine (MNXM76) [side 1] = Na(+) (MNXM27) [side 2] + L-tyrosine (MNXM76) [side 2]
Mass and charge balanced. Transport between compartments.

The same reaction in each source database:
- BiGG: Sodium [cytosol] + L-Tyrosine [cytosol] = Sodium [extracellular] + L-Tyrosine [extracellular]
- Rhea: L-tyrosine(in) + Na(+)(in) = L-tyrosine(out) + Na(+)(out)
- VMH: Sodium [extracellular] + L-tyrosine [extracellular] => Sodium [cytosol] + L-tyrosine [cytosol]

Names: L-tyrosine transport in via sodium symport

Source identifiers: BiGG TYRt4, Rhea 68248, VMH TYRt4
MetaNetX MNXR105004
